MNXR191548: reaction in the MetaNetX namespace

Reaction: (+)-geodin (MNXM1112495) + Acceptor (MNXM8975) + 2 H2O (WATER) = a reduced two electron carrier (MNXM36) + O2 (MNXM735438) + dihydrogeodin (MNXM97507)
Not balanced or not checked.
Compounds:
- (+)-geodin (MNXM1112495; chebi:150868), C17H11Cl2O7, charge -1, SMILES COC(=O)C1=CC(=O)C=C(OC)[C@]12OC1=C(Cl)C(C)=C(Cl)C([O-])=C1C2=O
- Acceptor (MNXM8975; keggC:C00028)
- H2O (WATER; mnx:WATER), H2O, charge 0, SMILES [H]O[H]
- a reduced two electron carrier (MNXM36; metacycM:Donor-H2), H4*, charge 0, SMILES [H][*]([H])([H])[H]
- O2 (MNXM735438; chebi:15379), O2, charge 0, SMILES O=O
- dihydrogeodin (MNXM97507; chebi:150012), C17H12Cl2O7, charge -2, SMILES COC(=O)C1=CC(O)=CC(OC)=C1C(=O)C1=C([O-])C(Cl)=C(C)C(Cl)=C1[O-]

The same reaction in each source database:
- ModelSEED rxn42148: O2 + 2 H+ + Donor-H2 + dihydrogeodin = 2 H2O + Acceptor + estin
